Methyl CoM (cpd02438) in ModelSEED biochemistry

formula C3H7O3S2, charge -1, mass 155.0; SMILES CSCCS(=O)(=O)[O-]; InChIKey FGMRHOCVEPGURB-UHFFFAOYSA-M

Synonyms: 2-(Methylthio)ethanesulfonate; 2-(methylsulfanyl)ethane-1-sulfonate; 2-(methylsulfanyl)ethanesulfonate; 2-(methylthio)ethane-1-sulfonate; 2-(methylthio)ethanesulfonate; s-methyl-CoM; CH3-CoM; CH3-S-CoM

KEGG C03920; MetaCyc Me-CoM; ChEBI 58286; BiGG mcom

Formed in:
- CoM + 5-Methyl-H4MPT => H4MPT + Methyl CoM (rxn03020, EC 2.1.1.86)
- (CH3)2NH + CoM <=> Methyl CoM + monomethylamine (rxn10496)
- Methanol + CoM => H2O + Methyl CoM (rxn10568, EC 2.1.1.-, 2.1.1.90)
- CoM + monomethylamine <=> NH3 + Methyl CoM (rxn10572)
- Methyl sulfide + CoM <=> MTTL + Methyl CoM (rxn10574)
- 1.7 Na+ [inside] + CoM [inside] + N5-methyl-tetrahydrosarcinapterin [inside] <=> 1.7 Na+ [outside] + Methyl CoM [inside] + tetrahydrosarcinapterin [inside] (rxn10576)
- (CH3)3N + CoM <=> (CH3)2NH + Methyl CoM (rxn10613, EC 2.1.1.-)
- MTTL + CoM <=> H+ + H2S + Methyl CoM (rxn16843, EC 2.1.1.251)
- Methanamine + CoM <=> NH3 + Methyl CoM (rxn16844, EC 2.1.1.248)
- (CH3)2NH + CoM <=> Methanamine + Methyl CoM (rxn16845, EC 2.1.1.249)
- CoM + 5-Methyl-H4SPT => Methyl CoM + tetrahydrosarcinapterin (rxn20216, EC 2.1.1.-)
- CoM + METHYL-MTAC <=> H+ + Methyl CoM + MTAC (rxn24607, EC 2.1.1.246)
- CoM + Methylated-MtmC-Proteins <=> H+ + Methyl CoM + MtmC-Proteins (rxn24609, EC 2.1.1.247)
- CoM + Methylated-MtbC-Proteins <=> H+ + Methyl CoM + MtbC-Proteins (rxn24611, EC 2.1.1.247)
- CoM + Methylated-MttC-Proteins <=> H+ + Methyl CoM + MttC-Proteins (rxn24613, EC 2.1.1.247)
- CoM + Methylated-MtsB-Proteins <=> H+ + Methyl CoM + MtsB-Proteins (rxn24638, EC 2.1.1.251)
- CoM + Methylated-MtqC-Proteins <=> H+ + Methyl CoM + MtqC-Proteins (rxn24642, EC 2.1.1.253)
- CoM + Methylcorrinoid <=> H+ + Methyl CoM + Corrinoid (rxn39962)
- CoM + methyl-Co(III)-[methylamine-specific corrinoid protein] <=> H+ + Methyl CoM + Co(I)-[methylamine-specific corrinoid protein] (rxn49224)
- CoM + methyl-Co(III)-[methanol-specific corrinoid protein] <=> H+ + Methyl CoM + Co(I)-[methanol-specific corrinoid protein] (rxn52040)
- CoM + methyl-Co(III)-[dimethylamine-specific corrinoid protein] <=> H+ + Methyl CoM + Co(I)-[dimethylamine-specific corrinoid protein] (rxn52042)
- CoM + methyl-Co(III)-[trimethylamine-specific corrinoid protein] <=> H+ + Methyl CoM + Co(I)-[trimethylamine-specific corrinoid protein] (rxn52043)
- CoM + methyl-Co(III)-[methylated-thiol-specific corrinoid protein] <=> H+ + Methyl CoM + Co(I)-[methylated-thiol-specific corrinoid protein] (rxn52417)
- 2 Na+ [inside] + CoM [inside] + 5-Methyl-H4MPT [inside] <=> H4MPT [inside] + 2 Na+ [outside] + Methyl CoM [inside] (rxn53511)
- CoM + methyl-Co(III)-[tetramethylammonium-specific corrinoid protein] <=> H+ + Methyl CoM + Co(I)-[tetramethylammonium-specific corrinoid protein] (rxn54894)
- CoM + methyl-Co(III)-[glycine betaine-specific corrinoid protein] <=> H+ + Methyl CoM + Co(I)-[glycine betaine-specific corrinoid protein] (rxn55996)
Consumed in:
- Methyl CoM + HTP <=> Methane + CoM-S-S-CoB (rxn03127, EC 2.8.4.1)
- Methyl CoM + HTP <=> Methane + heterodisulfide (rxn10569)